L-histidine biosynthesis in Geobacter sp. (strain M21)

Class: Amino-acid biosynthesis

Sub-pathway: L-histidine from 5-phospho-alpha-D-ribose 1-diphosphate
Step 1 of 9: ATP phosphoribosyltransferase, gene hisG (GM21_3801), UniProt C6E7G0, EC 2.4.2.17
  1-(5-phospho-beta-D-ribosyl)-ATP + diphosphate = 5-phospho-alpha-D-ribose 1-diphosphate + ATP [RHEA:18473]
  Location: Cytoplasm
  Function: Catalyzes the condensation of ATP and 5-phosphoribose 1-diphosphate to form N'-(5'-phosphoribosyl)-ATP (PR-ATP). Has a crucial role in the pathway because the rate of histidine biosynthesis seems to be controlled primarily by regulation of HisG enzymatic activity.
  Evidence for the pathway: by sequence model
Step 3 of 9: Phosphoribosyl-AMP cyclohydrolase, gene hisI (GM21_0739), UniProt C6E0X3, EC 3.5.4.19
  1-(5-phospho-beta-D-ribosyl)-5'-AMP + H2O = 1-(5-phospho-beta-D-ribosyl)-5-[(5-phospho-beta-D-ribosylamino)methylideneamino]imidazole-4-carboxamide [RHEA:20049]
  Cofactors: Mg(2+), Zn(2+)
  Location: Cytoplasm
  Function: Catalyzes the hydrolysis of the adenine ring of phosphoribosyl-AMP.
  Evidence for the pathway: by sequence model
Step 4 of 9: 1-(5-phosphoribosyl)-5-[(5-phosphoribosylamino)methylideneamino] imidazole-4-carboxamide isomerase, gene hisA (GM21_3796), UniProt C6E7F5, EC 5.3.1.16
  1-(5-phospho-beta-D-ribosyl)-5-[(5-phospho-beta-D-ribosylamino)methylideneamino]imidazole-4-carboxamide = 5-[(5-phospho-1-deoxy-D-ribulos-1-ylimino)methylamino]-1-(5-phospho-beta-D-ribosyl)imidazole-4-carboxamide [RHEA:15469]
  Location: Cytoplasm
  Evidence for the pathway: by sequence model
Step 5 of 9: Imidazole glycerol phosphate synthase subunit HisF, gene hisF (GM21_3795), UniProt C6E7F4, EC 4.3.2.10
  5-[(5-phospho-1-deoxy-D-ribulos-1-ylimino)methylamino]-1-(5-phospho-beta-D-ribosyl)imidazole-4-carboxamide + L-glutamine = D-erythro-1-(imidazol-4-yl)glycerol 3-phosphate + 5-amino-1-(5-phospho-beta-D-ribosyl)imidazole-4-carboxamide + L-glutamate + H(+) [RHEA:24793]
  Location: Cytoplasm
  Evidence for the pathway: by sequence model
Step 6 of 9: Imidazoleglycerol-phosphate dehydratase, gene hisB (GM21_3798), UniProt C6E7F7, EC 4.2.1.19
  D-erythro-1-(imidazol-4-yl)glycerol 3-phosphate = 3-(imidazol-4-yl)-2-oxopropyl phosphate + H2O [RHEA:11040]
  Location: Cytoplasm
  Evidence for the pathway: by sequence model
Step 7 of 9: Histidinol-phosphate aminotransferase, gene hisC (GM21_0220), UniProt C6E916, EC 2.6.1.9
  L-histidinol phosphate + 2-oxoglutarate = 3-(imidazol-4-yl)-2-oxopropyl phosphate + L-glutamate [RHEA:23744]
  Cofactors: pyridoxal 5'-phosphate
  Evidence for the pathway: by sequence model
